# ribD to ribT operon

Organism: Bacillus subtilis 168
Source: SubtiWiki

Genes in order:
1. ribD (BSU_23280): 5-amino-6-(5-phosphoribosylamino)uracil reductase
2. ribE (BSU_23270): riboflavin synthase (alpha subunit)
3. ribA (BSU_23260): GTP cyclohydrolase II/ 3,4-dihydroxy-2-butanone 4-phosphate synthase
4. ribH (BSU_23250): riboflavin synthase (beta subunit)
5. ribT (BSU_23240): RibH acetyltransferase

Transcription termination: FMN-box
Antitermination: ribR
Sigma factor: sigA
